arntl1b (ZFIN:ZDB-GENE-030408-1)
GO-CAM causal activity model. Organism: Danio rerio.

Annotated activities:
- bmal1b has chromatin binding [PMID 25673850]
- bmal1b acts causally upstream of or within photoperiodism [PMID 12354100]
- bmal1b acts causally upstream of or within regulation of gene expression [PMID 27171500]
- bmal1b acts causally upstream of or within positive regulation of gene expression [PMID 27171500]
- bmal1b has protein binding [PMID 17785416]
Other statements:
- bmal1b (contributes to DNA binding) [PMID 12354100]
- bmal1b (located in chromatin) [PMID 27171500]
- bmal1b (part of transcription regulator complex) [PMID 12354100]